PDE1C: pathway-derived functional interactions
Reactome functional interaction network. Organism: Homo sapiens.

PDE1C is functionally linked, without direction, to [same reaction] CALM3.